Resistance to FGF/FGFR inhibitors
FGF/FGFR signaling pathway involved resistance in various cancer types. Yangyang Zhou, et al. J Cancer. 2020;11(8):2000-2007. PMC7052940, F2

Mechanism of resistance to FGF/FGFR inhibitors. (A) Gatekeeper mutation in the FGFR kinase domain often results in resistance to FGFR inhibitors. (B) FGFR inhibition can activate other membrane receptor signaling pathwayin the feedback way, like EGFR, ERBB3 or MET. The downstream cascades may be mediated by MAPK-ERK1/2, PI3K-AKT and GSK signaling pathway. (C) Loss of PTEN can increase the activation of PI3K-AKTsignaling pathway. (D) EMT can contribute to the resistance to FGFR inhibitors. (E) ABCG2 regulated drug-efflux can also contribute to the resistance to FGFR inhibitors. (F) RASA1 is a protein activator, which can promote the translation of activated RAS to inactivated RAS. The inactivation of RASA1 may induce the resistance to FGFR inhibitors.

Automatic matches of the figure's words to Mus musculus gene names (unchecked): Erbb3, Pten, ras
